Curated chemical-gene interactions, Comparative Toxicogenomics Database
Organism: Rattus norvegicus

The compound results in increased expression of mRNA:
- Gclc, Hmox1 (PMID 25716194)

The compound results in increased expression of protein:
- Gclc, Hmox1 (PMID 25716194)

Interactions in context:
- the compound inhibits the reaction [AGT protein results in increased expression of NCF1 protein] (PMID 17374653)
- the compound affects the reaction [Hydrogen Peroxide results in increased phosphorylation of AKT1 protein] (PMID 19222219)
- the compound inhibits the reaction [Hydrogen Peroxide results in increased activity of CASP3 protein] (PMID 19222219)
- the compound inhibits the reaction [Hydrogen Peroxide results in decreased activity of CAT protein] (PMID 19222219)
- [quercetin 3-O-glucuronide co-treated with the compound co-treated with Quercetin] results in increased expression of CAT mRNA (PMID 25716194)
- [quercetin 3-O-glucuronide co-treated with the compound co-treated with Quercetin] results in increased expression of CAT protein (PMID 25716194)
- the compound inhibits the reaction [EDN1 protein results in increased expression of NCF1 mRNA] (PMID 18436224)
- the compound inhibits the reaction [EDN1 protein results in increased expression of NCF1 protein] (PMID 18436224)
- [quercetin 3-O-glucuronide co-treated with the compound co-treated with Quercetin] results in increased expression of GCLC mRNA (PMID 25716194)
- [quercetin 3-O-glucuronide co-treated with the compound co-treated with Quercetin] results in increased expression of GCLC protein (PMID 25716194)
- [quercetin 3-O-glucuronide co-treated with the compound co-treated with Quercetin] results in increased expression of HMOX1 mRNA (PMID 25716194)
- [quercetin 3-O-glucuronide co-treated with the compound co-treated with Quercetin] results in increased expression of HMOX1 protein (PMID 25716194)
- the compound inhibits the reaction [Carrageenan results in increased expression of IL1B protein] (PMID 23774260)
- the compound inhibits the reaction [Carrageenan results in increased expression of IL6 protein] (PMID 23774260)
- the compound inhibits the reaction [Hydrogen Peroxide results in increased phosphorylation of MAPK8 protein] (PMID 19222219)
- the compound inhibits the reaction [Carrageenan results in increased expression of PTGS2 protein] (PMID 24337631)
- the compound inhibits the reaction [Carrageenan results in increased expression of TNF protein] (PMID 23774260)

Effects on cell and tissue processes:
- [the compound analog co-treated with Tretinoin] results in increased cell death, in Myoblasts, Cardiac, Cell Line (PMID 25203460)
- the compound analog inhibits the reaction [[Hydrogen Peroxide co-treated with Tretinoin] results in increased cell death], in Myoblasts, Cardiac, Cell Line (PMID 25203460)
- [the compound analog co-treated with Tretinoin] results in decreased cell population proliferation, in Myoblasts, Cardiac, Cell Line (PMID 25203460)
- the compound analog inhibits the reaction [[Hydrogen Peroxide co-treated with Tretinoin] results in decreased cell population proliferation], in Myoblasts, Cardiac, Cell Line (PMID 25203460)
- the compound inhibits the reaction [Quercetin inhibits the reaction [Hydrogen Peroxide results in increased cellular response to DNA damage stimulus]], in Myoblasts, Cardiac, Cell Line (PMID 17045724)
- the compound inhibits the reaction [Carrageenan affects positive regulation of acute inflammatory response], in Foot (PMID 23774260)
- the compound inhibits the reaction [Hydrogen Peroxide results in increased positive regulation of cell death], in PC12 Cells (PMID 19222219)
- the compound inhibits the reaction [Hydrogen Peroxide results in increased reactive oxygen species biosynthetic process], in Myoblasts, Cardiac, Cell Line (PMID 17045724)
- the compound inhibits the reaction [[Hydrogen Peroxide results in increased reactive oxygen species biosynthetic process] which results in increased abundance of Reactive Oxygen Species], in PC12 Cells (PMID 19222219)
- the compound inhibits the reaction [AGT protein results in increased superoxide anion generation], in Aorta, Thoracic (PMID 17374653)
- the compound inhibits the reaction [EDN1 protein results in increased superoxide anion generation], in Aorta (PMID 18436224)
- the compound inhibits the reaction [NADP analog results in increased superoxide anion generation], in Myocytes, Smooth Muscle (PMID 25562607)
- the compound inhibits the reaction [Tetradecanoylphorbol Acetate results in increased superoxide anion generation], in Aorta (PMID 18436224)
- the compound inhibits the reaction [AGT protein inhibits the reaction [Acetylcholine inhibits the reaction [Phenylephrine results in increased vasoconstriction]]], in Aorta, Thoracic (PMID 17374653)
- the compound inhibits the reaction [EDN1 protein promotes the reaction [Phenylephrine results in increased vasoconstriction]], in Aorta (PMID 18436224)
- the compound inhibits the reaction [EDN1 protein inhibits the reaction [Acetylcholine results in increased vasodilation]], in Aorta (PMID 18436224)

Compound: 3-methylquercetin (MeSH C047368)
